Cpeb1 (MGI:MGI:108442)
Organism: Mus musculus
Type: Gene Ontology causal activity model

Annotated activities:
- Cpeb1 has RNA binding [direct assay: PMID 17024188]
- Cpeb1 has mRNA binding; input Sycp3 [direct assay: PMID 11702780]
- Cpeb1 has mRNA binding; input Sycp1 [direct assay: PMID 11702780]
- Cpeb1 acts causally upstream of or within regulation of translation (input Sycp1) [direct assay: PMID 11702780]
- Cpeb1 acts causally upstream of or within regulation of translation (input Sycp3) [direct assay: PMID 11702780]
- Cpeb1 acts causally upstream of or within synaptonemal complex assembly (occurs in testis; occurs in spermatocyte) [mutant phenotype: PMID 11702780]
- Cpeb1 acts causally upstream of or within synaptonemal complex assembly (occurs in ovary; occurs in oocyte) [mutant phenotype: PMID 11702780]
- Cpeb1 acts causally upstream of or within regulation of neuronal synaptic plasticity (occurs in hippocampus CA1) [mutant phenotype: PMID 15169862]
- Cpeb1 acts causally upstream of or within synaptonemal complex assembly [mutant phenotype: PMID 12815066]
- Cpeb1 has protein binding; input Aplp2 [physical interaction: PMID 16314516]
- Cpeb1 has protein binding; input App [physical interaction: PMID 16314516]
- Cpeb1 has protein binding; input Khdc1b [physical interaction: PMID 20668163]
- Cpeb1 has protein binding; input Tent2 [physical interaction: PMID 17927953]
- Cpeb1 has protein binding; input Khdc1a [physical interaction: PMID 20668163]
- Cpeb1 has protein binding; input Aplp1 [physical interaction: PMID 16314516]
Other statements:
- Cpeb1 (located in meiotic spindle) [direct assay: PMID 20668163]
- Cpeb1 (located in membrane) [direct assay: PMID 16314516]